Curated chemical-gene interactions, Comparative Toxicogenomics Database
Organism: organism not stated

Interactions in context:
- the compound binds to and results in decreased activity of HRH1 protein (PMID 8612114)
- the compound binds to and results in decreased activity of NTSR2 protein (PMID 12064480)

Compound: levocabastine (MeSH C047340)
